Ortholog: sphingosine-1-phosphate phosphotase 2
KEGG ortholog K04717
Symbol: SGPP2
EC: 3.1.3.114

## Reactions catalysed
- Sphinganine 1-phosphate + H2O <=> Sphinganine + Orthophosphate (R06520)
- Sphingosine 1-phosphate + H2O <=> Sphingosine + Orthophosphate (R06521)
- Ceramide 1-phosphate + H2O <=> N-Acylsphingosine + Orthophosphate (R06522)

## Pathways
- Sphingolipid metabolism (map00600)
- Metabolic pathways (map01100)
- Sphingolipid signaling pathway (map04071)

## Genes in model organisms
- Homo sapiens (human): SGPP2
- Mus musculus (house mouse): Sgpp2
- Rattus norvegicus (rat): Sgpp2
- Danio rerio (zebrafish): sgpp2

## Cross-references
- GO: 0042392

## References
- Ogawa C et al. Identification and characterization of a novel human sphingosine-1-phosphate phosphohydrolase, hSPP2. J Biol Chem 278:1268-72 (2003) doi:10.1074/jbc.M209514200
